Organism: Homo sapiens

Steps, following the curated links (steps without a link are placed after those that make their inputs):

Step 1: ATRX binds DAXX
ATRX (Alpha-thalassemia mental retardation syndrome X-linked) binds to transcriptional co-activator DAXX (Death domain-associated protein 6) to form an ATP-dependent chromatin remodeling complex with triple-helix displacement activity (Xue et al. 2003).
ATRX + DAXX -> ATRX:DAXX
Location: nucleoplasm
Where:
  ATRX:DAXX = complex of ATRX, DAXX
Evidence (PubMed): 12953102
Leads to: step 2, step 3

Step 2: ATRX:DAXX binds to subtelomeric chromosomal regions
The complex of ATRX (Alpha-thalassemia mental retardation syndrome X-linked) and DAXX (Death domain-associated protein 6) binds to subtelomeric chromosomal regions and plays a role in the recruitment of cohesin to subtelomeric regions and in the regulation of transcription of the noncoding telomeric repeat-containing RNA (TERRA) (Eid et al. 2015).
ATRX:DAXX + Extended And Processed Telomere End and Associated DNA Binding and Packaging Protein Complex Folded Into Higher Order Structure -> Telomere:Shelterin:Nucleosome:ATRX:DAXX
Location: nucleoplasm
Where:
  Extended And Processed Telomere End and Associated DNA Binding and Packaging Protein Complex Folded Into Higher Order Structure = complex of 3 Shelterin complex, Extended And Processed Telomere End Folded Into Higher Order Structure, POT1, Nucleosome (H3.1t)
  Shelterin complex = complex of TINF2, ACD, TERF1 homodimer, POT1, 2 TERF2IP, TERF2 homodimer
  TERF1 homodimer = complex of 2 TERF1
  TERF2 homodimer = complex of 2 TERF2
  Extended And Processed Telomere End Folded Into Higher Order Structure = complex of NNNNNNNNNNNTTAGGGTTATTAGGGTTATTAGGGTTA - 3' (in human), ligated C-strand Okazaki fragment
  Nucleosome (H3.1t) = complex of 2 HIST1H4 (H4C1), 2 Histone H2B, 2 HIST3H3 (H3-4), 2 Histone H2A
  Histone H2B = any of HIST1H2BK, HIST3H2BB, HIST1H2BA (H2BC1), HIST1H2BC (H2BC4), HIST1H2BD (H2BC5), HIST1H2BL, HIST1H2BN, HIST1H2BM, HIST1H2BB (H2BC3), HIST1H2BH (H2BC9), HIST1H2BO, HIST2H2BE, HIST1H2BJ, H2BFS (H2BC12L)
  Histone H2A = any of Histone H2A-Bbd (H2AB1), HIST1H2AB (H2AC4), HIST1H2AJ, HIST1H2AD (H2AC7), HIST1H2AC (H2AC6), HIST2H2AA3, HIST2H2AC, H2AFJ (H2AJ), H2AFV (H2AZ2), H2AFX (H2AX)
  Telomere:Shelterin:Nucleosome:ATRX:DAXX = complex of ATRX:DAXX, Extended And Processed Telomere End and Associated DNA Binding and Packaging Protein Complex Folded Into Higher Order Structure
Evidence (PubMed): 26055325
Follows, from another pathway: Incorporation Of Extended And Processed Telomere End Into Higher Order T-Loop And Associated Protein Structure
Leads to: step 3

Step 3: Histone H3.3 deposition at telomere
ATRX (Alpha-thalassemia mental retardation syndrome X-linked) and its binding partner DAXX (Death domain-associated protein 6) are required for deposition of histone H3.3, encoded by either the H3F3A gene or the H3F3B gene, to telomeres, independently of the H3.3 chaperone HIRA, in both human and mouse embryonic stem cells. Highly evolutionarily conserved N-terminus of DAXX interacts directly with the H3.3 core (Goldberg et al. 2010, Lewis et al. 2010).
2 H3F3A (H3-3A) + Telomere:Shelterin:Nucleosome:ATRX:DAXX -> 2 HIST3H3 (H3-4) + Telomere:Shelterin:Nucleosome (H3F3A):ATRX:DAXX
Location: nucleoplasm
Positive regulators: ATRX:DAXX
Where:
  Telomere:Shelterin:Nucleosome (H3F3A):ATRX:DAXX = complex of Telomere:Shelterin:Nucleosome (H3F3A), ATRX:DAXX
  Telomere:Shelterin:Nucleosome (H3F3A) = complex of 3 Shelterin complex, Nucleosome (H3F3A), Extended And Processed Telomere End Folded Into Higher Order Structure, POT1
  Nucleosome (H3F3A) = complex of 2 HIST1H4 (H4C1), 2 H3F3A (H3-3A), 2 Histone H2B, 2 Histone H2A
Evidence (PubMed): 20211137, 20651253

Step 4: TERRA transcription
Transcription of the telomeric noncoding RNA TERRA (the telomere repeat-containing RNA) is inhibited by ATRX (Flynn et al. 2015). Tumors with ATRX and DAXX mutations associated with the alternative lengthening of telomeres (ALT) show increased TERRA levels (Barthel et al. 2017).
Telomeric DNA -> TERRA
Location: nucleoplasm
Catalyst: RNA Polymerase II holoenzyme complex (generic), DNA-directed RNA polymerase activity (EC 2.7.7.6)
Inhibitors (-): Telomere:Shelterin:Nucleosome (H3F3A):ATRX:DAXX (active unit: ATRX:DAXX)
Where:
  RNA Polymerase II holoenzyme complex (generic) = complex of POLR2J, POLR2G, POLR2H, POLR2E, POLR2L, POLR2B, POLR2K, POLR2I, POLR2D, POLR2A, POLR2C, POLR2F
Evidence (PubMed): 25593184, 28135248

Participating genes (47): ACD, ATRX, DAXX, H2AB1, H2AC14, H2AC18, H2AC20, H2AC4, H2AC6, H2AC7, H2AJ, H2AX, H2AZ2, H2BC1, H2BC11, H2BC12, H2BC12L, H2BC13, H2BC14, H2BC15, H2BC17, H2BC21, H2BC26, H2BC3, H2BC4, H2BC5, H2BC9, H3-3A, H3-4, H4C1, POLR2A, POLR2B, POLR2C, POLR2D, POLR2E, POLR2F, POLR2G, POLR2H, POLR2I, POLR2J, POLR2K, POLR2L, POT1, TERF1, TERF2, TERF2IP, TINF2

Name of the pathway: Inhibition of DNA recombination at telomere
Reactome R-HSA-9670095; GO: negative regulation of DNA recombination at telomere (GO:0048239)

Parent pathway: Telomere Maintenance

Telomeres resemble double strand DNA breaks (DSBs) and, if not properly packaged and protected, are recognized by the DNA double strand break repair (DSBR) machinery. Initiation of DSB signaling at telomeres due to replicative shortening of telomeres is one of the triggers of cellular senescence, which can also be triggered by other cellular stressors, such as oxidative stress, and oncogenic signaling-induced mitotic arrest. The loss of telomere protection can result in telomere fusions via non-homologous end joining (NHEJ) of microhomology-mediated end joining (MMEJ). Loss of telomere protection accompanied by changes in the organization of telomeric chromatin (O'Sullivan et al. 2014) can trigger extension of telomeres via homologous recombination repair-mediated alternative lengthening of telomeres (ALT). ALT occurs in about 5-15% of cancers and is a telomerase-independent mechanism of replicative immortality. For review, please refer to Arnoult and Karlseder 2015 and Pickett and Reddel 2015.
Evidence (PubMed): 26581520, 20890289, 26581522